Operon: ykgEFG
Species: Escherichia coli K-12 MG1655
Database: RegulonDB 14.5
Location: 321608-324453, forward strand
Promoter sequences: the transcription start is the capital letter

Genes in order:
1. ykgE (b0306): putative lactate utilization oxidoreductase YkgE
2. ykgF (b0307): putative amino acid dehydrogenase with NAD(P)-binding domain and ferridoxin-like domain
3. ykgG (b0308): DUF162 domain-containing lactate utilization protein YkgG

Transcription units:
- ykgE, ykgF, ykgG. Weak evidence, PMID 31964733.
